iECS88_1305: Cofactor and Prosthetic Group Biosynthesis (part 2 of 2)
Organism: Escherichia coli S88
228 reactions and 180 genes.

112. Oxygen Independent coproporphyrinogen-III oxidase, EC 1.3.98.3, 1.3.99.22
   2 S-Adenosyl-L-methionine + Coproporphyrinogen III → 2 CO2 + 2 5'-Deoxyadenosine + 2 L-Methionine + Protoporphyrinogen IX  (cytosol)
   Genes: hemN [ECS88_4316]
   Rhea 15425, 15427; KEGG R06895; MetaNetX MNXR96881

113. O-Phospho-4-hydroxy-L-threonine:2-oxoglutarate aminotransferase, EC 2.6.1.52
   L-Glutamate + 2-Oxo-3-hydroxy-4-phosphobutanoate ⇌ 2-Oxoglutarate + O-Phospho-4-hydroxy-L-threonine  (cytosol)
   Genes: serC [ECS88_0935]
   Rhea 16576, 16575; KEGG R05085; MetaNetX MNXR102169

114. 2-succinyl-5-enolpyruvyl-6-hydroxy-3-cyclohexene-1-carboxylate synthase, EC 2.2.1.9
   2-Oxoglutarate + H+ + Isochorismate → 2-succinyl-5-enolpyruvyl-6-hydroxy-3-cyclohexene-1-carboxylate + CO2  (cytosol)
   Genes: menD [ECS88_2415]
   Rhea 25593, 25596; KEGG R08165; MetaNetX MNXR104329

115. 2-succinyl-6-hydroxy-2,4-cyclohexadiene 1-carboxylate synthase, EC 4.2.99.20
   2-succinyl-5-enolpyruvyl-6-hydroxy-3-cyclohexene-1-carboxylate → 2-Succinyl-6-hydroxy-2,4-cyclohexadiene-1-carboxylate + Pyruvate  (cytosol)
   Genes: yfbB [ECS88_2414]
   Rhea 25598, 25600; KEGG R08166; MetaNetX MNXR111742

116. O-succinylbenzoate-CoA synthase, EC 4.2.1.113
   2-Succinyl-6-hydroxy-2,4-cyclohexadiene-1-carboxylate → H2O + O-Succinylbenzoate  (cytosol)
   Genes: menC [ECS88_2412]
   Rhea 10196, 10199; KEGG R04031; MetaNetX MNXR108605

117. O-succinylbenzoate-CoA ligase, EC 6.2.1.26
   ATP + Coenzyme A + O-Succinylbenzoate → AMP + Diphosphate + O-Succinylbenzoyl-CoA  (cytosol)
   Genes: menE [ECS88_2411]
   Rhea 17012, 17011; KEGG R04030; MetaNetX MNXR104612

118. 1,4-dihydroxy-2-napthoyl-CoA synthase
   H+ + O-Succinylbenzoyl-CoA → 1,4-dihydroxy-2-napthoyl-CoA + H2O  (cytosol)
   Genes: menB [ECS88_2413]
   MetaNetX MNXR97412

119. 1,4-dihydroxy-2-napthoyl-CoA thioesterase
   1,4-dihydroxy-2-napthoyl-CoA + H2O → Coenzyme A + 1,4-Dihydroxy-2-naphthoate + H+  (cytosol)
   Genes: ybgC [ECS88_0759]
   MetaNetX MNXR97413

120. Naphthoate synthase, EC 4.1.3.36
   O-Succinylbenzoyl-CoA → Coenzyme A + 1,4-Dihydroxy-2-naphthoate  (cytosol)
   Genes: menB [ECS88_2413]
   Rhea 15526, 15528; KEGG R04150; MetaNetX MNXR102012

121. 4-Hydroxy-L-threonine synthase, EC 4.2.3.1
   H2O + O-Phospho-4-hydroxy-L-threonine → 4-Hydroxy-L-threonine + Phosphate  (cytosol)
   Genes: thrC [ECS88_0004]
   Rhea 30659, 30662; KEGG R05086; MetaNetX MNXR95024

122. 4-Hydroxy-L-threonine kinase, EC 2.7.1
   4-Hydroxy-L-threonine + ATP → ADP + H+ + O-Phospho-4-hydroxy-L-threonine  (cytosol)
   Genes: thrB [ECS88_0003]
   Rhea 28788, 28790; MetaNetX MNXR95023

123. 4-amino-2-methyl-5-phosphomethylpyrimidine synthetase
   5-amino-1-(5-phospho-D-ribosyl)imidazole + H2O + Nicotinamide adenine dinucleotide → 4-Amino-2-methyl-5-phosphomethylpyrimidine + 2 Formate + 3 H+ + Nicotinamide adenine dinucleotide - reduced  (cytosol)
   Genes: thiC [ECS88_4455]
   MetaNetX MNXR142626

124. Phosphomethylpyrimidine kinase, EC 2.7.4.7
   4-Amino-2-methyl-5-phosphomethylpyrimidine + ATP → 2-Methyl-4-amino-5-hydroxymethylpyrimidine diphosphate + ADP  (cytosol)
   Genes: thiD [ECS88_2245]
   MetaNetX MNXR143305

125. 2-Methyl-4-amino-5-hydroxymethylpyrimidine diphosphatase
   2-Methyl-4-amino-5-hydroxymethylpyrimidine diphosphate + H2O → 4-Amino-2-methyl-5-phosphomethylpyrimidine + H+ + Phosphate  (cytosol)
   Genes: cof [ECS88_0443] or ymfB [ECS88_1149]
   MetaNetX MNXR142616

126. Aspartate 1-decarboxylase, EC 4.1.1.15, 4.1.1.11
   L-Aspartate + H+ → Beta-Alanine + CO2  (cytosol)
   Genes: panD [ECS88_0141]
   Rhea 19500, 19499; KEGG R00489; MetaNetX MNXR96077

127. Pantothenate synthase, EC 6.3.2.1
   Beta-Alanine + ATP + (R)-Pantoate → AMP + H+ + (R)-Pantothenate + Diphosphate  (cytosol)
   Genes: panC [ECS88_0143]
   Rhea 10914, 10913; KEGG R02473; MetaNetX MNXR102345

128. Pantothenate kinase, EC 2.7.1.33
   ATP + (R)-Pantothenate → D-4'-Phosphopantothenate + ADP + H+  (cytosol)
   Genes: coaA [ECS88_4438]
   Rhea 16376, 16375; KEGG R03018; MetaNetX MNXR103050

129. Phosphopantothenate-cysteine ligase, EC 6.3.2.5
   D-4'-Phosphopantothenate + CTP + L-Cysteine → N-((R)-4-Phosphopantothenoyl)-L-cysteine + CMP + H+ + Diphosphate  (cytosol)
   Genes: dfp [ECS88_4053]
   Rhea 19399, 19400; KEGG R04231; MetaNetX MNXR103119

130. Phosphopantothenoylcysteine decarboxylase, EC 4.1.1.36
   N-((R)-4-Phosphopantothenoyl)-L-cysteine + H+ → CO2 + Pantetheine 4'-phosphate  (cytosol)
   Genes: dfp [ECS88_4053]
   Rhea 16793, 16796; KEGG R03269; MetaNetX MNXR103098

131. Pantetheine-phosphate adenylyltransferase, EC 2.7.7.3
   ATP + H+ + Pantetheine 4'-phosphate → Dephospho-CoA + Diphosphate  (cytosol)
   Genes: coaD [ECS88_4048]
   Rhea 19803, 19802; KEGG R03035; MetaNetX MNXR95892

132. Dephospho-CoA kinase, EC 2.7.1.24
   ATP + Dephospho-CoA → ADP + Coenzyme A + H+  (cytosol)
   Genes: coaE [ECS88_0106]
   Rhea 18248, 18245; KEGG R00130; MetaNetX MNXR97762

133. Triphosphoribosyl-dephospho-CoA synthase, EC 2.4.2.52
   ATP + Dephospho-CoA → 2'-(5''-triphosphoribosyl)-3'-dephospho-CoA + Adenine  (cytosol)
   Genes: citG [ECS88_0654]
   Rhea 15119, 15117; KEGG R09675; MetaNetX MNXR104920

134. L-aspartate oxidase
   L-Aspartate + Ubiquinone-8 → H+ + Iminoaspartate + Ubiquinol-8  (cytosol)
   Genes: nadB [ECS88_2748]
   Rhea 28685, 28686; MetaNetX MNXR96091

135. Quinolinate synthase, EC 2.5.1.72
   Dihydroxyacetone phosphate + Iminoaspartate → 2 H2O + Phosphate + Quinolinate  (cytosol)
   Genes: nadA [ECS88_0766]
   Rhea 25889, 25891; KEGG R04292; MetaNetX MNXR103400

136. Nicotinate-nucleotide diphosphorylase (carboxylating), EC 2.4.2.19
   2 H+ + 5-Phospho-alpha-D-ribose 1-diphosphate + Quinolinate → CO2 + Nicotinate D-ribonucleotide + Diphosphate  (cytosol)
   Genes: nadC [ECS88_0111]
   Rhea 12735, 12733; KEGG R03348; MetaNetX MNXR101980

137. Nicotinate-nucleotide dimethylbenzimidazole phosphoribosyltransferase, EC 2.4.2.21
   5,6-Dimethylbenzimidazole + Nicotinate D-ribonucleotide → N1-(5-Phospho-alpha-D-ribosyl)-5,6-dimethylbenzimidazole + H+ + Nicotinate  (cytosol)
   Genes: cobT [ECS88_2056]
   Rhea 11196, 11197; KEGG R04148; MetaNetX MNXR101979

138. Alpha-ribazole 5-phosphate phosphatase, EC 3.1.3.73
   N1-(5-Phospho-alpha-D-ribosyl)-5,6-dimethylbenzimidazole + H2O → Phosphate + N1-(alpha-D-ribosyl)-5,6-dimethylbenzimidazole  (cytosol)
   Genes: phpB [ECS88_0680]
   Rhea 24457, 24456; KEGG R04594; MetaNetX MNXR104116

139. Adenosylcobalamin 5'-phosphate synthase, EC 2.7.8.26
   Adenosine-GDP-cobinamide + N1-(alpha-D-ribosyl)-5,6-dimethylbenzimidazole → Adenosylcobalamin + GMP + H+  (cytosol)
   Genes: cobS [ECS88_2057]
   KEGG R05223; MetaNetX MNXR95469

140. Cob(I)alamin adenosyltransferase, EC 2.5.1.17
   ATP + Cob(I)alamin + H+ ⇌ Adenosylcobalamin + Inorganic triphosphate  (cytosol)
   Genes: btuR [ECS88_1404]
   KEGG R01492; MetaNetX MNXR96476

141. Cobinamide adenyltransferase, EC 2.5.1.17
   ATP + Cobinamide + H+ ⇌ Adenosyl cobinamide + Inorganic triphosphate  (cytosol)
   Genes: btuR [ECS88_1404]
   MetaNetX MNXR96465

142. Adenosyl cobinamide kinase, EC 2.7.1.156
   Adenosyl cobinamide + ATP → Adenosyl cobinamide phosphate + ADP + H+  (cytosol)
   Genes: cobU [ECS88_2058]
   KEGG R05221; MetaNetX MNXR95465

143. Adenosyl cobinamide phosphate guanyltransferase, EC 2.7.7.62
   Adenosyl cobinamide phosphate + GTP + H+ → Adenosine-GDP-cobinamide + Diphosphate  (cytosol)
   Genes: cobU [ECS88_2058]
   Rhea 22712, 22715; KEGG R05222; MetaNetX MNXR95216

144. Adenosylcobalamin phosphate synthase
   N1-(5-Phospho-alpha-D-ribosyl)-5,6-dimethylbenzimidazole + Adenosine-GDP-cobinamide → Adenosylcobalamin-phosphate + GMP + H+  (cytosol)
   Genes: cobS [ECS88_2057]
   MetaNetX MNXR95468

145. Adenosylcobalamin phosphate phosphatase
   Adenosylcobalamin-phosphate [cytosol] + H2O [periplasm] → Adenosylcobalamin [cytosol] + Phosphate [periplasm]
   Genes: phpB [ECS88_0680]
   MetaNetX MNXR95467

146. Nicotinic acid mononucleotide pyrophosphorylase, EC 6.3.4.21
   ATP + H2O + Nicotinate + 5-Phospho-alpha-D-ribose 1-diphosphate → ADP + Nicotinate D-ribonucleotide + Phosphate + Diphosphate  (cytosol)
   Genes: pncB [ECS88_0959]
   Rhea 36164, 36163; KEGG R01724; MetaNetX MNXR101909

147. L-aspartate oxidase
   L-Aspartate + Menaquinone 8 → H+ + Iminoaspartate + Menaquinol 8  (cytosol)
   Genes: nadB [ECS88_2748]
   Rhea 29192, 29193; MetaNetX MNXR96092

148. L-aspartate oxidase, EC 1.5.99
   L-Aspartate + Fumarate → H+ + Iminoaspartate + Succinate  (cytosol)
   Genes: nadB [ECS88_2748]
   Rhea 30043, 30045; MetaNetX MNXR96093

149. L-aspartate oxidase, EC 1.4.3.16
   L-Aspartate + O2 → Hydrogen peroxide + H+ + Iminoaspartate  (cytosol)
   Genes: nadB [ECS88_2748]
   Rhea 25879, 25878; KEGG R00481; MetaNetX MNXR96094

150. Cyclic pyranopterin monophosphate synthase, EC 4.1.99.18
   GTP + H2O → Cyclic pyranopterin monophosphate + Diphosphate  (cytosol)
   Genes: moaA [ECS88_0798] and moaC [ECS88_0800]
   MetaNetX MNXR142714

151. 3,4-Dihydroxy-2-butanone-4-phosphate synthase, EC 4.1.99.12
   D-Ribulose 5-phosphate → 3,4-dihydroxy-2-butanone 4-phosphate + Formate + H+  (cytosol)
   Genes: ribB [ECS88_3444]
   KEGG R07281; MetaNetX MNXR97178

152. Riboflavin synthase, EC 2.5.1.9, 2.5.1.78
   4-(1-D-Ribitylamino)-5-aminouracil + 3,4-dihydroxy-2-butanone 4-phosphate → 6,7-Dimethyl-8-(1-D-ribityl)lumazine + 2 H2O + Phosphate  (cytosol)
   Genes: ribC [ECS88_1711]
   KEGG R04457; MetaNetX MNXR97501

153. Riboflavin synthase, EC 2.5.1.9
   2 6,7-Dimethyl-8-(1-D-ribityl)lumazine → 4-(1-D-Ribitylamino)-5-aminouracil + Riboflavin  (cytosol)
   Genes: ribE [ECS88_0410]
   Rhea 20773, 20774; KEGG R00066; MetaNetX MNXR103430

154. Flavin reductase, EC 1.5.1.41, 1.5.1.30
   H+ + Nicotinamide adenine dinucleotide phosphate - reduced + Riboflavin → Nicotinamide adenine dinucleotide phosphate + Reduced riboflavin  (cytosol)
   Genes: fre [ECS88_4292] or (cysI [ECS88_3027] and cysJ [ECS88_3028])
   Rhea 19378, 19379; KEGG R05707; MetaNetX MNXR99601

155. Flavin reductase (NAD), EC 1.5.1.41, 1.5.1.36
   H+ + Nicotinamide adenine dinucleotide - reduced + Riboflavin → Nicotinamide adenine dinucleotide + Reduced riboflavin  (cytosol)
   Genes: fre [ECS88_4292]
   Rhea 31458, 31457; KEGG R09750; MetaNetX MNXR99602

156. Riboflavin kinase, EC 2.7.1.26
   ATP + Riboflavin → ADP + FMN + H+  (cytosol)
   Genes: ribF [ECS88_0024]
   Rhea 14360, 14359; KEGG R00549; MetaNetX MNXR103429

157. FMN adenylyltransferase, EC 2.7.7.2
   ATP + FMN + H+ → Flavin adenine dinucleotide oxidized + Diphosphate  (cytosol)
   Genes: ribF [ECS88_0024]
   Rhea 17239, 17240; KEGG R00161; MetaNetX MNXR95501

158. FMN reductase, EC 1.5.1.41, 1.5.1.42, 1.5.1.36, 1.5.1.39, 1.5.1.-
   FMN + H+ + Nicotinamide adenine dinucleotide - reduced → Reduced FMN + Nicotinamide adenine dinucleotide  (cytosol)
   Genes: ssuE [ECS88_0965] or fre [ECS88_4292]
   Rhea 21620, 21622; KEGG R05705; MetaNetX MNXR99607

159. FMN reductase, EC 1.5.1.38, 1.5.1.39, 1.5.1.-
   FMN + H+ + Nicotinamide adenine dinucleotide phosphate - reduced → Reduced FMN + Nicotinamide adenine dinucleotide phosphate  (cytosol)
   Genes: fre [ECS88_4292] or ssuE [ECS88_0965] or (cysI [ECS88_3027] and cysJ [ECS88_3028])
   Rhea 21625, 50759; KEGG R05706; MetaNetX MNXR99597

160. 2,3-dihydroxybenzoylserine hydrolase
   2,3-dihydroxybenzoylserine + H2O → 2,3-Dihydroxybenzoate + L-Serine  (cytosol)
   MetaNetX MNXR97370

161. 2,3-dihydro-2,3-dihydroxybenzoate dehydrogenase, EC 1.3.1.28
   2,3-Dihydro-2,3-dihydroxybenzoate + Nicotinamide adenine dinucleotide ⇌ 2,3-Dihydroxybenzoate + H+ + Nicotinamide adenine dinucleotide - reduced  (cytosol)
   Genes: entA [ECS88_0635]
   Rhea 23826, 23827; KEGG R01505; MetaNetX MNXR97368

162. 2,3-dihydroxybenzoate adenylate synthase, EC 2.7.7.58
   2,3-Dihydroxybenzoate + ATP + H+ → (2,3-Dihydroxybenzoyl)adenylate + Diphosphate  (cytosol)
   Genes: entE [ECS88_0633]
   Rhea 20231, 20229; KEGG R01504; MetaNetX MNXR97369

163. Enterochelin synthase
   3 (2,3-Dihydroxybenzoyl)adenylate + 3 L-seryl-AMP → 6 AMP + Enterochelin + 9 H+  (cytosol)
   Genes: entD [ECS88_0621]
   Rhea 28566, 28569; MetaNetX MNXR97933

164. (L-seryl)adenylate synthase
   ATP + H+ + L-Serine ⇌ Diphosphate + L-seryl-AMP  (cytosol)
   Genes: entF [ECS88_0625]
   Rhea 28571, 28573; MetaNetX MNXR104332

165. 1-Deoxy-D-xylulose kinase, EC 2.7.1
   ATP + 1-deoxy-D-xylulose → ADP + 1-deoxy-D-xylulose 5-phosphate + H+  (cytosol)
   Genes: xylB [ECS88_3982]
   Rhea 27991, 27990; MetaNetX MNXR97832

166. Erythrose 4-phosphate dehydrogenase, EC 1.2.1.72
   D-Erythrose 4-phosphate + H2O + Nicotinamide adenine dinucleotide ⇌ 4-Phospho-D-erythronate + 2 H+ + Nicotinamide adenine dinucleotide - reduced  (cytosol)
   Genes: epd [ECS88_3203] or gapA [ECS88_1832]
   Rhea 12058, 12057; KEGG R01825; MetaNetX MNXR97842

167. Erythronate 4-phosphate (4per) dehydrogenase, EC 1.1.1.290
   4-Phospho-D-erythronate + Nicotinamide adenine dinucleotide ⇌ H+ + Nicotinamide adenine dinucleotide - reduced + 2-Oxo-3-hydroxy-4-phosphobutanoate  (cytosol)
   Genes: pdxB [ECS88_2468]
   Rhea 18831, 18830; KEGG R04210; MetaNetX MNXR102495

168. FAD reductase, EC 1.5.1.37, 1.5.1.36, 1.5.1.45
   Flavin adenine dinucleotide oxidized + H+ + Nicotinamide adenine dinucleotide - reduced → Flavin adenine dinucleotide reduced + Nicotinamide adenine dinucleotide  (cytosol)
   Genes: fre [ECS88_4292]
   Rhea 30150, 30149; KEGG R09748; MetaNetX MNXR99215

169. Chorismate pyruvate lyase, EC 4.1.3.40
   Chorismate → 4-Hydroxybenzoate + Pyruvate  (cytosol)
   Genes: ubiC [ECS88_4512]
   Rhea 16508, 16505; KEGG R01302; MetaNetX MNXR96711

170. FAD reductase, EC 1.5.1.45, 1.5.1.30
   Flavin adenine dinucleotide oxidized + H+ + Nicotinamide adenine dinucleotide phosphate - reduced → Flavin adenine dinucleotide reduced + Nicotinamide adenine dinucleotide phosphate  (cytosol)
   Genes: cysI [ECS88_3027] and cysJ [ECS88_3028]
   Rhea 30154, 30151; KEGG R09520; MetaNetX MNXR99216

171. GDP diphosphokinase, EC 2.7.6.5
   ATP + GDP → AMP + H+ + Guanosine 3',5'-bis(diphosphate)  (cytosol)
   Genes: relA [ECS88_3052] or spoT [ECS88_4065]
   Rhea 28098, 28101; MetaNetX MNXR100088

172. Guanosine-3',5'-bis(diphosphate) 3'-diphosphatase, EC 3.1.7.2
   H2O + Guanosine 3',5'-bis(diphosphate) → GDP + Diphosphate  (cytosol)
   Genes: spoT [ECS88_4065]
   Rhea 14254, 14255; KEGG R00336; MetaNetX MNXR103109

173. Glutathione hydralase (periplasmic), EC 3.4.19.13
   Reduced glutathione + H2O → Cys Gly + L-Glutamate  (periplasm)
   Genes: ggt [ECS88_3844]
   Rhea 28809, 28808; KEGG R00494; MetaNetX MNXR100136

174. GTP cyclohydrolase I, EC 3.5.4.16
   GTP + H2O → 2-Amino-4-hydroxy-6-(erythro-1,2,3-trihydroxypropyl)dihydropteridine triphosphate + Formate + H+  (cytosol)
   Genes: folE [ECS88_2300]
   Rhea 17476, 17473; KEGG R00424; MetaNetX MNXR100453

175. 6-carboxy-5,6,7,8-tetrahydropterin synthase, EC 4.1.2.50
   2-Amino-4-hydroxy-6-(erythro-1,2,3-trihydroxypropyl)dihydropteridine triphosphate + H2O → Acetaldehyde + 6-carboxy-5,6,7,8-tetrahydropterin + H+ + Inorganic triphosphate  (cytosol)
   Genes: ygcM [ECS88_3029]
   Rhea 27969, 27968; KEGG R09959; MetaNetX MNXR95095

176. 7-deaza-7-carboxyguanine synthase, EC 4.3.99.3
   6-carboxy-5,6,7,8-tetrahydropterin + H+ → 7-deaza-7-carboxyguanine + Ammonium  (cytosol)
   Rhea 27974, 27976; KEGG R10002; MetaNetX MNXR96522

177. 7-cyano-7-carbaguanine synthase, EC 6.3.4.20
   ATP + 7-deaza-7-carboxyguanine + Ammonium → ADP + H2O + H+ + Phosphate + 7-cyano-7-carbaguanine  (cytosol)
   Genes: queC [ECS88_0441]
   Rhea 27985, 27984; KEGG R09978; MetaNetX MNXR96492

178. 7-cyano-7-deazaguanine reductase, EC 1.7.1.13
   3 H+ + 2 Nicotinamide adenine dinucleotide phosphate - reduced + 7-cyano-7-carbaguanine → 2 Nicotinamide adenine dinucleotide phosphate + 7-aminomethyl-7-deazaguanine  (cytosol)
   Genes: queF [ECS88_3063]
   Rhea 13410, 13411; KEGG R07605; MetaNetX MNXR96521

179. Dihydroneopterin triphosphate 2'-epimerase, EC 5.1.99.
   2-Amino-4-hydroxy-6-(erythro-1,2,3-trihydroxypropyl)dihydropteridine triphosphate ⇌ Dihydromonapterin-triphosphate  (cytosol)
   Genes: folX [ECS88_2450]
   MetaNetX MNXR142300

180. Dihydroneopterin triphosphate pyrophosphatase, EC 3.6.1.67
   2-Amino-4-hydroxy-6-(erythro-1,2,3-trihydroxypropyl)dihydropteridine triphosphate + H2O → Dihydroneopterin monophosphate + H+ + Diphosphate  (cytosol)
   Genes: mutT [ECS88_0103] or nudB [ECS88_1923]
   Rhea 25302, 25305; KEGG R04638; MetaNetX MNXR97680

181. Dihydroneopterin monophosphate dephosphorylase, EC 3.6.1.-
   Dihydroneopterin monophosphate + H2O → Dihydroneopterin + Phosphate  (cytosol)
   Rhea 25308, 25309; KEGG R04621; MetaNetX MNXR126238

182. Dihydroneopterin aldolase reversible, EC 4.1.2.25
   Dihydroneopterin ⇌ 6-hydroxymethyl dihydropterin + Glycolaldehyde  (cytosol)
   Genes: folB [ECS88_3456]
   Rhea 10541, 10540; KEGG R03504; MetaNetX MNXR125603

183. 6-hydroxymethyl-dihydropterin pyrophosphokinase, EC 2.7.6.3
   6-hydroxymethyl dihydropterin + ATP → 6-hydroxymethyl-dihydropterin pyrophosphate + AMP + H+  (cytosol)
   Genes: folK [ECS88_0152]
   Rhea 11413, 11412; KEGG R03503; MetaNetX MNXR100694

184. Dihydroneopterin epimerase
   Dihydroneopterin ⇌ Dihydromonapterin  (cytosol)
   Genes: folB [ECS88_3456]
   MetaNetX MNXR138236

185. Dihydromonapterin reductase
   Dihydromonapterin + H+ + Nicotinamide adenine dinucleotide phosphate - reduced → Nicotinamide adenine dinucleotide phosphate + Tetrahydromonapterin  (cytosol)
   Genes: folM [ECS88_1651]
   MetaNetX MNXR97405

186. GTP cyclohydrolase II (25drapp), EC 3.5.4.25
   GTP + 3 H2O → 2,5-Diamino-6-(ribosylamino)-4-(3H)-pyrimidinone 5'-phosphate + Formate + 2 H+ + Diphosphate  (cytosol)
   Genes: ribA [ECS88_1417]
   Rhea 23707, 23705; KEGG R00425; MetaNetX MNXR100455

187. Diaminohydroxyphosphoribosylaminopryrimidine deaminase (25drapp), EC 3.5.4.26
   2,5-Diamino-6-(ribosylamino)-4-(3H)-pyrimidinone 5'-phosphate + H2O + H+ → 5-Amino-6-(5'-phosphoribosylamino)uracil + Ammonium  (cytosol)
   Genes: ribD [ECS88_0409]
   Rhea 21871, 21869; KEGG R03459; MetaNetX MNXR97435

188. 5-amino-6-(5-phosphoribosylamino)uracil reductase, EC 1.1.1.193
   5-Amino-6-(5'-phosphoribosylamino)uracil + H+ + Nicotinamide adenine dinucleotide phosphate - reduced → 5-Amino-6-(5'-phosphoribitylamino)uracil + Nicotinamide adenine dinucleotide phosphate  (cytosol)
   Genes: ribD [ECS88_0409]
   Rhea 17848, 17846; KEGG R03458; MetaNetX MNXR95898

189. Pyrimidine phosphatase, EC 3.1.3.104, 3.1.3.-
   5-Amino-6-(5'-phosphoribitylamino)uracil + H2O → 4-(1-D-Ribitylamino)-5-aminouracil + Phosphate  (cytosol)
   Rhea 25197, 25200; KEGG R07280; MetaNetX MNXR96145

190. GTP diphosphokinase, EC 2.7.6.5
   ATP + GTP → AMP + Guanosine 3'-diphosphate 5'-triphosphate + H+  (cytosol)
   Genes: relA [ECS88_3052]
   Rhea 22091, 22089; KEGG R00429; MetaNetX MNXR100457

191. Guanosine 3'-diphosphate 5'-triphosphate 3'-diphosphatase, EC 3.1.7.2
   Guanosine 3'-diphosphate 5'-triphosphate + H2O → GTP + Diphosphate  (cytosol)
   Genes: spoT [ECS88_4065]
   Rhea 33058, 33057; MetaNetX MNXR100094

192. Guanosine-5'-triphosphate,3'-diphosphate diphosphatase, EC 3.6.1.40, 3.6.1.11
   Guanosine 3'-diphosphate 5'-triphosphate + H2O → H+ + Phosphate + Guanosine 3',5'-bis(diphosphate)  (cytosol)
   Genes: gpp [ECS88_4200]
   Rhea 13074, 13073; KEGG R03409; MetaNetX MNXR100099

193. Hydroxyethylthiazole kinase, EC 2.7.1.50
   4-Methyl-5-(2-hydroxyethyl)-thiazole + ATP → 4-Methyl-5-(2-phosphoethyl)-thiazole + ADP + H+  (cytosol)
   Genes: thiM [ECS88_2246]
   Rhea 24213, 24215; KEGG R04448; MetaNetX MNXR100611

194. Hydroxymethylpyrimidine kinase (ATP), EC 2.7.1.49
   4-Amino-5-hydroxymethyl-2-methylpyrimidine + ATP → 4-Amino-2-methyl-5-phosphomethylpyrimidine + ADP + H+  (cytosol)
   Genes: thiD [ECS88_2245] or pdxK [ECS88_2608]
   MetaNetX MNXR143164

195. Isochorismate synthase, EC 5.4.4.2
   Chorismate → Isochorismate  (cytosol)
   Genes: entC [ECS88_0632]
   Rhea 18986, 18985; KEGG R01717; MetaNetX MNXR100784

196. Isochorismatase, EC 3.3.2.1
   H2O + Isochorismate → 2,3-Dihydro-2,3-dihydroxybenzoate + Pyruvate  (cytosol)
   Genes: entB [ECS88_0634]
   Rhea 11112, 11115; KEGG R03037; MetaNetX MNXR100785

197. Isochorismate synthase, EC 5.4.4.2
   Chorismate ⇌ Isochorismate  (cytosol)
   Genes: menF [ECS88_2416]
   Rhea 18986, 18985; KEGG R01717; MetaNetX MNXR100784

198. Lipoate-ATP adenylate transferase, EC 6.3.1.20, 2.7.7.63
   ATP + Lipoate → Lipoyl-AMP + Diphosphate  (cytosol)
   Genes: lplA [ECS88_5067]
   Rhea 12914, 12915; KEGG R07770; MetaNetX MNXR101081

199. Lipoyl-adenylate protein ligase
   Lipoyl-AMP → AMP + Lipoate (protein bound)  (cytosol)
   Genes: lplA [ECS88_5067]
   MetaNetX MNXR101080

200. Lipoyl(octanoyl) transferase
   H+ + Octanoyl-ACP (n-C8:0ACP) → Acyl carrier protein + Octanoate (protein bound)  (cytosol)
   Genes: lipB [ECS88_0671]
   MetaNetX MNXR101089

201. Malonyl-CoA methyltransferase
   S-Adenosyl-L-methionine + Malonyl CoA → S-Adenosyl-L-homocysteine + Malonyl-CoA methyl ester  (cytosol)
   Genes: bioC [ECS88_0794]
   Rhea 34900, 34899; MetaNetX MNXR101337

202. 3-Oxo-glutaryl-[ACP] methyl ester synthase
   H+ + Malonyl-[acyl-carrier protein] + Malonyl-CoA methyl ester → CO2 + Coenzyme A + 3-Oxo-glutaryl-[acyl-carrier protein] methyl ester  (cytosol)
   Genes: fabH [ECS88_1105]
   MetaNetX MNXR102161

203. 3-Oxo-glutaryl-[ACP] methyl ester reductase
   H+ + Nicotinamide adenine dinucleotide phosphate - reduced + 3-Oxo-glutaryl-[acyl-carrier protein] methyl ester → 3-Hydroxyglutaryl-[acyl-carrier protein] methyl ester + Nicotinamide adenine dinucleotide phosphate  (cytosol)
   Genes: fabG [ECS88_1107]
   MetaNetX MNXR102160

204. 3-Oxo-glutaryl-[ACP] methyl ester dehydratase, EC 4.2.1.59
   3-Hydroxyglutaryl-[acyl-carrier protein] methyl ester → Enoylglutaryl-[acyl-carrier protein] methyl ester + H2O  (cytosol)
   Genes: fabZ [ECS88_0191]
   KEGG R10117; MetaNetX MNXR102159

205. Enoylglutaryl-[ACP] methyl ester reductase, EC 1.3.1.10
   Enoylglutaryl-[acyl-carrier protein] methyl ester + H+ + Nicotinamide adenine dinucleotide phosphate - reduced → Glutaryl-[acyl-carrier protein] methyl ester + Nicotinamide adenine dinucleotide phosphate  (cytosol)
   Genes: fabI [ECS88_1430]
   KEGG R10118; MetaNetX MNXR97906

206. 3-Oxo-pimeloyl-[ACP] methyl ester synthase
   Glutaryl-[acyl-carrier protein] methyl ester + H+ + Malonyl-[acyl-carrier protein] → Acyl carrier protein + CO2 + 3-Oxo-pimeloyl-[acyl-carrier protein] methyl ester  (cytosol)
   Genes: fabB [ECS88_2471]
   MetaNetX MNXR102208

207. 3-Oxo-pimeloyl-[ACP] methyl ester reductase
   H+ + Nicotinamide adenine dinucleotide phosphate - reduced + 3-Oxo-pimeloyl-[acyl-carrier protein] methyl ester → 3-Hydroxypimeloyl-[acyl-carrier protein] methyl ester + Nicotinamide adenine dinucleotide phosphate  (cytosol)
   Genes: fabG [ECS88_1107]
   MetaNetX MNXR102207

208. 3-Oxo-pimeloyl-[ACP] methyl ester dehydratase, EC 4.2.1.59
   3-Hydroxypimeloyl-[acyl-carrier protein] methyl ester → Enoylpimeloyl-[acyl-carrier protein] methyl ester + H2O  (cytosol)
   Genes: fabZ [ECS88_0191]
   KEGG R10121; MetaNetX MNXR102206

209. Enoylpimeloyl-[ACP] methyl ester reductase, EC 1.3.1.10
   Enoylpimeloyl-[acyl-carrier protein] methyl ester + H+ + Nicotinamide adenine dinucleotide phosphate - reduced → Nicotinamide adenine dinucleotide phosphate + Pimeloyl-[acyl-carrier protein] methyl ester  (cytosol)
   Genes: fabI [ECS88_1430]
   KEGG R10122; MetaNetX MNXR97945

210. Pimeloyl-[ACP] methyl ester esterase, EC 3.1.1.85
   H2O + Pimeloyl-[acyl-carrier protein] methyl ester → Methanol + Pimeloyl-[acyl-carrier protein]  (cytosol)
   Genes: bioH [ECS88_3799]
   KEGG R09725; MetaNetX MNXR103041

211. 3-methyl-2-oxobutanoate hydroxymethyltransferase, EC 2.1.2.11
   3-Methyl-2-oxobutanoate + H2O + 5,10-Methylenetetrahydrofolate → 2-Dehydropantoate + 5,6,7,8-Tetrahydrofolate  (cytosol)
   Genes: panB [ECS88_0144]
   Rhea 11824, 11827; KEGG R01226; MetaNetX MNXR101702

212. 2-dehydropantoate 2-reductase, EC 1.1.1.169
   2-Dehydropantoate + H+ + Nicotinamide adenine dinucleotide phosphate - reduced → Nicotinamide adenine dinucleotide phosphate + (R)-Pantoate  (cytosol)
   Genes: panE [ECS88_0421] or ilvC [ECS88_4197]
   Rhea 16233, 16234; KEGG R02472; MetaNetX MNXR97779

213. NAD diphosphatase, EC 3.6.1.22, 3.6.1.9
   H2O + Nicotinamide adenine dinucleotide → AMP + 2 H+ + NMN  (cytosol)
   Genes: nudC [ECS88_4457] or ligA [ECS88_2601]
   Rhea 11802, 11800; KEGG R00103; MetaNetX MNXR101861

214. Nicotinamide-nucleotide adenylyltransferase, EC 2.7.7.18, 2.7.7.1
   ATP + H+ + NMN → Nicotinamide adenine dinucleotide + Diphosphate  (cytosol)
   Genes: nadR [ECS88_5071] or nadD [ECS88_0681]
   Rhea 21361, 21362; KEGG R00137; MetaNetX MNXR95841

215. Nicotinamide-nucleotide amidase, EC 3.5.1.42
   H2O + NMN → Ammonium + Nicotinate D-ribonucleotide  (cytosol)
   Rhea 12402, 12400; KEGG R02322; MetaNetX MNXR101969

216. NMN nucleosidase, EC 3.2.2.14
   H2O + NMN → H+ + Nicotinamide + Alpha-D-Ribose 5-phosphate  (cytosol)
   MetaNetX MNXR101971

217. Nicotinamidase, EC 3.5.1.19
   H2O + Nicotinamide → Nicotinate + Ammonium  (cytosol)
   Genes: pncA [ECS88_1820]
   Rhea 14545, 14547; KEGG R01268; MetaNetX MNXR101977

218. NAD kinase, EC 2.7.1.23
   ATP + Nicotinamide adenine dinucleotide → ADP + H+ + Nicotinamide adenine dinucleotide phosphate  (cytosol)
   Genes: yfjB [ECS88_2801]
   Rhea 18631, 18632; KEGG R00104; MetaNetX MNXR101882

219. NAD nucleosidase, EC 3.5.1.-, 3.2.2.5, 3.2.2.6
   H2O + Nicotinamide adenine dinucleotide → ADPribose + H+ + Nicotinamide  (cytosol)
   Rhea 16304, 16302; KEGG R00102; MetaNetX MNXR101888

220. NADP phosphatase, EC 3.1.3.2, 3.1.3.-, 3.1.3.1
   H2O + Nicotinamide adenine dinucleotide phosphate → Nicotinamide adenine dinucleotide + Phosphate  (cytosol)
   Rhea 28050, 28052; KEGG R00118; MetaNetX MNXR101798

221. NAD synthase (nh3), EC 6.3.5.1, 6.3.1.5
   ATP + Deamino-NAD+ + Ammonium → AMP + H+ + Nicotinamide adenine dinucleotide + Diphosphate  (cytosol)
   Genes: nadE [ECS88_1792]
   Rhea 21188, 21190; KEGG R00189; MetaNetX MNXR101897

222. Octanoate non-lipoylated apo domain ligase
   ATP + H+ + Octanoate (n-C8:0) → AMP + Octanoate (protein bound) + Diphosphate  (cytosol)
   Genes: lplA [ECS88_5067]
   MetaNetX MNXR102155

223. Tyrosine lyase, EC 4.1.99.19
   S-Adenosyl-L-methionine + Nicotinamide adenine dinucleotide phosphate - reduced + L-Tyrosine → P-Cresol + 5'-Deoxyadenosine + Dehydroglycine + H+ + L-Methionine + Nicotinamide adenine dinucleotide phosphate  (cytosol)
   Genes: thiG [ECS88_4451]
   Rhea 26361, 26363; MetaNetX MNXR104993

224. Thiamine kinase, EC 2.7.1.89
   ATP + Thiamin → ADP + H+ + Thiamin monophosphate  (cytosol)
   Genes: ycfN [ECS88_1120]
   MetaNetX MNXR138875

225. Biotin sulfoxide reductase
   D-biotin d-sulfoxide + H+ + Nicotinamide adenine dinucleotide - reduced → Biotin + H2O + Nicotinamide adenine dinucleotide  (cytosol)
   Genes: bisC [ECS88_3970]
   Rhea 30534, 30532; MetaNetX MNXR96325

226. Nmn hydrolysis, EC 3.1.3.5, 3.1.3.-
   H2O + NMN → Phosphate + N Ribosylnicotinamide  (extracellular space)
   Genes: ygcM [ECS88_3029]
   Rhea 30816, 30818; KEGG R02323; MetaNetX MNXR101970

227. Ribosylnicotinamide kinase, EC 2.7.1.22
   ATP + N Ribosylnicotinamide → ADP + H+ + NMN  (cytosol)
   Genes: nadR [ECS88_5071]
   Rhea 14018, 14017; KEGG R02324; MetaNetX MNXR104069

228. Biotin sulfoxide reductase, EC 1.-.-.-
   D-biotin d-sulfoxide + H+ + Nicotinamide adenine dinucleotide phosphate - reduced → Biotin + H2O + Nicotinamide adenine dinucleotide phosphate  (cytosol)
   Genes: bisC [ECS88_3970]
   Rhea 30538, 30537; KEGG R10127; MetaNetX MNXR96326